Incontinentia pigmenti
KEGG disease H00645
Category: Congenital malformation

Incontinentia pigmenti (IP) is an X-linked dominant genodermatosis mostly affecting females. Cutaneous manifestations are present along the lines of Blaschko and are subdivided into four stages: vesicular, verrucous, hyperpigmented, and atrophic. Other tissues of ectodermal origin are also affected, showing hair abnormalities, dental anomalies, and ophthalmologic and neurologic alterations. Familial incontinentia pigmenti is caused by mutations in the NEMO gene.

[Genes]
  IKBKG (inhibitor of nuclear factor kappa B kinase regulatory subunit gamma)

[Pathways]
  MAPK signaling pathway (hsa04010)
  Chemokine signaling pathway (hsa04062)
  Apoptosis (hsa04210)
  Osteoclast differentiation (hsa04380)
  T cell receptor signaling pathway (hsa04660)
  B cell receptor signaling pathway (hsa04662)
  Adipocytokine signaling pathway (hsa04920)

[Networks]
  TNF signaling (nt06516)

[Classification]
  Human diseases in ICD-11 classification > 20 Developmental anomalies > Multiple developmental anomalies or syndromes > LD27  Syndromes with skin or mucosal anomalies as a major feature
  Pathway-based classification of diseases > Signal transduction > nt06516  TNF signaling

[Cross-references]
  ICD-11: LD27.00
  MeSH: D007184
  OMIM: 308300

[References]
  Jabbari A et al. Incontinentia pigmenti. Dermatol Online J 16:9 (2010)
  Berlin AL et al. Incontinentia pigmenti: a review and update on the molecular basis of pathophysiology. J Am Acad Dermatol 47:169-87; quiz 188-90 (2002) doi:10.1067/mjd.2002.125949
  Bruckner AL. Incontinentia pigmenti: a window to the role of NF-kappaB function. Semin Cutan Med Surg 23:116-24 (2004) doi:10.1016/j.sder.2004.01.005
